MNXR142855: Gama-carboxyethyl-hydroxychroman exchange

Reaction: gamma-CEHC (MNXM54295) [side 1] = gamma-CEHC (MNXM54295) [side 2]
Mass and charge balanced. Transport between compartments.
Compounds:
- gamma-CEHC (MNXM54295; chebi:89379), C15H20O4, charge 0, SMILES CC1=C(C)C2=C(C=C1O)CCC(C)(CCC(=O)O)O2

The same reaction in each source database:
- BiGG EX_CE1926_e (Gama-carboxyethyl-hydroxychroman exchange): Gama-carboxyethyl-hydroxychroman [model boundary] = Gama-carboxyethyl-hydroxychroman [extracellular]
- VMH HMR_6454: gama-carboxyethyl-hydroxychroman [mitochondrion] => gama-carboxyethyl-hydroxychroman [cytosol]
